MNXR193448: reaction in the MetaNetX namespace

Reaction: cycloartenol + 2 a reduced b-type cytochrome + O2 = 2 an oxidized b-type cytochrome + 4alpha-hydroxymethyl-4beta,14alpha-dimethyl-9beta,19-cyclo-5alpha-cholest-24-en-3beta-ol + H2O
Not balanced or not checked.
Compounds:
- cycloartenol (MNXM1364405; chebi:17030), C30H50O, charge 0, SMILES CC(C)=CCC[C@@H](C)[C@H]1CC[C@@]2(C)[C@@H]3CC[C@H]4C(C)(C)[C@@H](O)CC[C@@]45C[C@@]35CC[C@]12C
- a reduced b-type cytochrome (MNXM726611; metacycM:Cytochromes-B-Reduced), C34H30FeN4O4*, charge -2, SMILES [*][Fe-2]123N4C5=CC6=[N+]1C(=CC1=C(C=C)C(C)=C(C=C7C(C)=C(CCC(=O)[O-])C(=[N+]72)C=C4C(CCC(=O)[O-])=C5C)N13)C(C)=C6C=C
- O2 (MNXM735438; chebi:15379), O2, charge 0, SMILES O=O
- an oxidized b-type cytochrome (MNXM726594; metacycM:Cytochromes-B-Oxidized), C34H30FeN4O4*, charge -1, SMILES [*][Fe-]123N4C5=CC6=[N+]1C(=CC1=C(C=C)C(C)=C(C=C7C(C)=C(CCC(=O)[O-])C(=[N+]72)C=C4C(CCC(=O)[O-])=C5C)N13)C(C)=C6C=C
- 4alpha-hydroxymethyl-4beta,14alpha-dimethyl-9beta,19-cyclo-5alpha-cholest-24-en-3beta-ol (MNXM746885; chebi:142844), C30H50O2, charge 0, SMILES CC(C)=CCC[C@@H](C)[C@H]1CC[C@@]2(C)[C@@H]3CC[C@H]4[C@](C)(CO)[C@@H](O)CC[C@@]45C[C@@]35CC[C@]12C
- H2O (WATER; mnx:WATER), H2O, charge 0, SMILES [H]O[H]

The same reaction in each source database:
- MetaCyc RXN-21826: cycloartenol + dioxygen + 2 a ferrocytochrome b5 + 2 H+ => (3beta,9beta)-4alpha-demethyl-4alpha-methylhydroxy-9,19-cyclolanost-24-en-3-ol + H2O + 2 a ferricytochrome b5
